AMP biosynthesis via salvage pathway in Mus pahari (Indochinese shrew-like mouse) (Coelomys pahari)

Class: Purine metabolism

Sub-pathway: AMP from adenine
Step 1 of 1: Adenine phosphoribosyltransferase, gene Aprt, UniProt P47956, EC 2.4.2.7
  AMP + diphosphate = 5-phospho-alpha-D-ribose 1-diphosphate + adenine [RHEA:16609]
  Location: Cytoplasm
  Function: Catalyzes a salvage reaction resulting in the formation of AMP, that is energically less costly than de novo synthesis.
  Evidence for the pathway: by similarity
